Phaeantharine
KEGG compound C09608

Properties
Formula: C39H40N2O6
Exact mass: 632.2886
Mol weight: 632.74

Classification
Phytochemical compounds > Alkaloids > Alkaloids derived from tyrosine > Isoquinoline alkaloids

Cross-references
CAS: 27670-80-0
PubChem: 11799
ChEBI: 8038
KNApSAcK: C00001902
NIKKAJI: J128.648J
